RHEA:15357: O-mycaminosyltylonolide 6-deoxyallosyltransferase

Enzyme classification: EC 2.4.1.317, O-mycaminosyltylonolide 6-deoxyallosyltransferase
Equation: 5-O-beta-D-mycaminosyltylonolide + dTDP-6-deoxy-alpha-D-allose = demethyllactenocin + dTDP + H(+)
Left side:
- 5-O-beta-D-mycaminosyltylonolide [5-O-mycaminosyltylonolide(1+)]: CHEBI:76804; formula C31H52NO10, charge 1; SMILES CC[C@H]1OC(=O)C[C@@H](O)[C@H](C)[C@@H](O[C@@H]2O[C@H](C)[C@@H](O)[C@H]([NH+](C)C)[C@H]2O)[C@@H](CC=O)C[C@@H](C)C(=O)/C=C/C(C)=C/[C@@H]1CO
- dTDP-6-deoxy-alpha-D-allose [dTDP-6-deoxy-α-D-allose(2−)]: CHEBI:74143; formula C16H24N2O15P2, charge -2; SMILES Cc1cn([C@H]2C[C@H](O)[C@@H](COP(=O)([O-])OP(=O)([O-])O[C@H]3O[C@H](C)[C@@H](O)[C@@H](O)[C@H]3O)O2)c(=O)[nH]c1=O
Right side:
- demethyllactenocin [demethyllactenocin(1+)]: CHEBI:76810; formula C37H62NO14, charge 1; SMILES CC[C@H]1OC(=O)C[C@@H](O)[C@H](C)[C@@H](O[C@@H]2O[C@H](C)[C@@H](O)[C@H]([NH+](C)C)[C@H]2O)[C@@H](CC=O)C[C@@H](C)C(=O)/C=C/C(C)=C/[C@@H]1CO[C@@H]1O[C@H](C)[C@@H](O)[C@@H](O)[C@H]1O
- dTDP [dTDP(3−)]: CHEBI:58369; formula C10H13N2O11P2, charge -3; SMILES Cc1cn([C@H]2C[C@H](O)[C@@H](COP(=O)([O-])OP(=O)([O-])[O-])O2)c(=O)[nH]c1=O
- H(+) [hydron]: CHEBI:15378; formula H, charge 1; SMILES [H+]
Reaction SMILES (left to right): CC[C@H]1OC(=O)C[C@@H](O)[C@H](C)[C@@H](O[C@@H]2O[C@H](C)[C@@H](O)[C@H]([NH+](C)C)[C@H]2O)[C@@H](CC=O)C[C@@H](C)C(=O)/C=C/C(C)=C/[C@@H]1CO.CC1=CN([C@H]2C[C@H](O)[C@@H](COP(=O)([O-])OP(=O)([O-])O[C@H]3O[C@H](C)[C@@H](O)[C@@H](O)[C@H]3O)O2)C(=O)NC1=O>>CC[C@H]1OC(=O)C[C@@H](O)[C@H](C)[C@@H](O[C@@H]2O[C@H](C)[C@@H](O)[C@H]([NH+](C)C)[C@H]2O)[C@@H](CC=O)C[C@@H](C)C(=O)/C=C/C(C)=C/[C@@H]1CO[C@@H]1O[C@H](C)[C@@H](O)[C@@H](O)[C@H]1O.CC1=CN([C@H]2C[C@H](O)[C@@H](COP(=O)([O-])OP(=O)([O-])[O-])O2)C(=O)NC1=O.[H+]
Status: approved, chemically balanced.
Cross-references: MetaCyc RXN-15059; KEGG R06451

Enzymes curated in Swiss-Prot (1 proteins, 1 organisms):
- Streptomyces fradiae (Streptomyces roseoflavus): tylN, O-mycaminosyltylonolide 6-deoxyallosyltransferase (O70023; experimental; PMID:9651492)

Literature: PMID:9651492
